Heme O biosynthesis in Corynebacterium diphtheriae (strain ATCC 700971 / NCTC 13129 / Biotype gravis)

Class: Porphyrin-containing compound metabolism

Sub-pathway: heme O from protoheme
Step 1 of 1: Protoheme IX farnesyltransferase, gene ctaB (DIP1301), UniProt Q6NH44, EC 2.5.1.141
  heme b + (2E,6E)-farnesyl diphosphate + H2O = Fe(II)-heme o + diphosphate [RHEA:28070]
  Location: Cell membrane; Multi-pass membrane protein
  Evidence for the pathway: by sequence model
